A mathematical model

Component environment
  values: protocol = 1
Component b1_AR_Gs_parameters
  values: L_totmax = 0.01 uM, sum_b1_AR = 0.0132 uM, Gs_tot = 3.83 uM, Kl = 0.285 uM, Kr = 0.062 uM, Kc = 33 uM, k_bar_kp = 0.0011 per sec, k_bar_km = 0.0022 per sec, k_p_kap = 0.0036 per uM per sec, k_p_kam = 0.0022 per sec, k_g_act = 16 per sec, k_hyd = 0.8 per sec, k_reassoc = 1210 per uM per sec
Component cAMP_parameters
  values: AC_tot = 0.0497 uM, ATP = 5000 uM, PDE_tot = 0.0389 uM, IBMX_tot = 0 uM, Fsk_tot = 0 uM, k_ac_basal = 0.2 per sec, k_ac_gsa = 8.5 per sec, k_ac_fsk = 7.3 per sec, k_pde = 5 per sec, Km_basal = 1030 uM, Km_gsa = 315 uM, Km_fsk = 860 uM, Km_pde = 1.3 uM, K_gsa = 0.4 uM, K_fsk = 44 uM, Ki_ibmx = 30 uM
Component PKA_parameters
  values: PKAI_tot = 0.59 uM, PKAII_tot = 0.025 uM, PKI_tot = 0.18 uM, K_a = 9.14 uM, K_b = 1.64 uM, K_d = 4.375 uM, Ki_pki = 0.0002 uM
Component PLB_parameters
  values: PLB_tot = 106 uM, PP1_tot = 0.89 uM, Inhib1_tot = 0.3 uM, k_pka_plb = 54 per sec, Km_pka_plb = 21 uM, k_pp1_plb = 8.5 per sec, Km_pp1_plb = 7 uM, k_pka_i1 = 60 per sec, Km_pka_i1 = 1 uM, Vmax_pp2a_i1 = 14 uM per sec, Km_pp2a_i1 = 1 uM, Ki_inhib1 = 0.001 uM
Component LCC_parameters
  values: epsilon = 10, LCC_tot = 0.025 uM, PP1_lcc_tot = 0.025 uM, PP2A_lcc_tot = 0.025 uM, k_pka_lcc = 54 per sec, Km_pka_lcc = 21 uM, k_pp1_lcc = 8.52 per sec, Km_pp1_lcc = 3 uM, k_pp2a_lcc = 10.1 per sec, Km_pp2a_lcc = 3 uM
Component EC_Coupling_Parameters
  values: V_myo = 2.08e-05 uL, V_nsr = 9.88e-07 uL, V_jsr = 9.3e-08 uL, A_Cap = 0.0001534 cm2, Temp = 310 kelvin, Na_ext = 140 mM, K_ext = 5.4 mM, Ca_ext = 1.8 mM, G_Na = 8 mS per uF, G_to = 0.35 mS per uF, G_ss = 0.07 mS per uF, G_Ki_bar = 0.24 mS per uF, G_Kp = 0.008 mS per uF, f = 300 per sec, g = 2000 per sec, gamma_o = 5187.5 per mM per sec, omega = 10 per sec, p_Ca = 1.7469e-08 cm per sec, p_K = 3.234e-11 cm per sec, N_lcc = 300000, I_Ca05 = -0.458 uA per uF, k_NaCa = 1483 uA per uF, Km_Na = 87.5 mM, Km_Ca = 1.38 mM, k_sat = 0.1, eta = 0.35, I_bar_NaK = 1.1 uA per uF, Km_Nai = 10 mM, Km_Ko = 1.5 mM, I_bar_PCa = 1.15 uA per uF, Km_PCa = 0.0005 mM, G_CaB = 0.0028 uA per uF, G_NaB = 0.00118 uA per uF, Pns = 0, Km_NS = 0.0012 mM, I_up_bar = 4.7 mM per sec, Km_up0 = 0.0003 mM, NSR_bar = 15 mM, tau_on = 0.002 second, tau_off = 0.002 second, G_max_rel = 60000 mM per sec, d_Cai_th = 0.00018 mM, Km_rel = 0.0008 mM, CSQN_th = 8.75 mM, CSQN_bar = 15 mM, Km_CSQN = 0.8 mM, tau_tr = 0.00057 second, TRPN_bar = 0.07 mM, CMDN_bar = 0.05 mM, INDO_bar = 0.07 mM, Km_TRPN = 0.0005128 mM, Km_CMDN = 0.00238 mM, Km_INDO = 0.000844 mM
Component b1_AR_module
  values: b1_AR_tot = 0.01205 uM, b1_AR_d = 0 uM, b1_AR_p = 0.001154 uM, Gs_agtp_tot = 0.02505 uM, Gs_agdp = 0.0006446 uM, Gs_bg = 0.02569 uM
  LR = L * R / Kl
  LRG = LR * Gs / Kr
  RG = R * Gs / Kc
  BARK_DESENS = k_bar_kp * (LR + LRG)
  BARK_RESENS = k_bar_km * b1_AR_d
  PKA_DESENS = k_p_kap * PKAC_I * b1_AR_tot
  PKA_RESENS = k_p_kam * b1_AR_p
  G_ACT = k_g_act * (RG + LRG)
  HYD = k_hyd * Gs_agtp_tot
  REASSOC = k_reassoc * Gs_agdp * Gs_bg
  L = L_totmax - LR - LRG
  R = b1_AR_tot - LR - LRG - RG
  Gs = Gs_tot - LRG - RG
  d(b1_AR_tot)/dtime = BARK_RESENS - BARK_DESENS + PKA_RESENS - PKA_DESENS
  d(b1_AR_d)/dtime = BARK_DESENS - BARK_RESENS
  d(b1_AR_p)/dtime = PKA_DESENS - PKA_RESENS
  d(Gs_agtp_tot)/dtime = G_ACT - HYD
  d(Gs_agdp)/dtime = HYD - REASSOC
  d(Gs_bg)/dtime = G_ACT - REASSOC
Component cAMP_module
  values: cAMP_tot = 0.8453 uM
  Gsa_GTP_AC = Gsa_GTP * AC / K_gsa
  Fsk_AC = Fsk * AC / K_fsk
  AC_ACT_BASAL = k_ac_basal * AC * ATP / (Km_basal + ATP)
  AC_ACT_GSA = k_ac_gsa * Gsa_GTP_AC * ATP / (Km_gsa + ATP)
  AC_ACT_FSK = k_ac_fsk * Fsk_AC * ATP / (Km_fsk + ATP)
  PDE_ACT = k_pde * PDE * cAMP / (Km_pde + cAMP)
  PDE_IBMX = PDE * IBMX / Ki_ibmx
  Gsa_GTP = Gs_agtp_tot - Gsa_GTP_AC
  Fsk = Fsk_tot - Fsk_AC
  AC = AC_tot - Gsa_GTP_AC
  PDE = PDE_tot - PDE_IBMX
  IBMX = IBMX_tot - PDE_IBMX
  d(cAMP_tot)/dtime = AC_ACT_BASAL + AC_ACT_GSA + AC_ACT_FSK - PDE_ACT
Component PKA_module
  values: zed = 0, zed1 = 0
  PKI = PKI_tot * Ki_pki / (Ki_pki + PKAC_I + PKAC_II)
  A2RC_I = PKAC_I / K_d * PKAC_I * (1 + PKI / Ki_pki)
  A2R_I = PKAC_I * (1 + PKI / Ki_pki)
  A2RC_II = PKAC_II / K_d * PKAC_II * (1 + PKI / Ki_pki)
  A2R_II = PKAC_II * (1 + PKI / Ki_pki)
  ARC_I = K_a / cAMP * A2RC_I
  ARC_II = K_a / cAMP * A2RC_II
  PKA_temp = K_a * K_b / K_d + K_a * cAMP / K_d + cAMP^2 / K_d
  cAMP = cAMP_tot - (ARC_I + 2 * A2RC_I + 2 * A2R_I) - (ARC_II + 2 * A2RC_II + 2 * A2R_II)
  zed = 2 * PKAI_tot * cAMP^2 - PKAC_I * (1 + PKI / Ki_pki) * (PKA_temp * PKAC_I + cAMP^2)
  zed1 = 2 * PKAII_tot * cAMP^2 - PKAC_II * (1 + PKI / Ki_pki) * (PKA_temp * PKAC_II + cAMP^2)
Component PLB_module
  values: PLB_p = 4.105 uM, Inhib1p_tot = 0.0526 uM
  PLB = PLB_tot - PLB_p
  PLB_PHOSPH = k_pka_plb * PKAC_I * PLB / (Km_pka_plb + PLB)
  PLB_DEPHOSPH = k_pp1_plb * PP1 * PLB_p / (Km_pp1_plb + PLB_p)
  Inhib1 = Inhib1_tot - Inhib1p_tot
  Inhib1p_PP1 = Inhib1p * PP1 / Ki_inhib1
  Inhib1_PHOSPH = k_pka_i1 * PKAC_I * Inhib1 / (Km_pka_i1 + Inhib1)
  Inhib1_DEPHOSPH = Vmax_pp2a_i1 * Inhib1p_tot / (Km_pp2a_i1 + Inhib1p_tot)
  d(PLB_p)/dtime = PLB_PHOSPH - PLB_DEPHOSPH
  d(Inhib1p_tot)/dtime = Inhib1_PHOSPH - Inhib1_DEPHOSPH
  Inhib1p = Inhib1p_tot - Inhib1p_PP1
  PP1 = PP1_tot - Inhib1p_PP1
  frac_PLB_p = PLB_p / PLB_tot
  frac_PLB = PLB / PLB_tot
  frac_PLB_o = 0.9613
Component LCC_module
  values: LCCa_p = 0.005103 uM, LCCb_p = 0.005841 uM
  LCCa = LCC_tot - LCCa_p
  LCCa_PHOSPH = epsilon * k_pka_lcc * PKAC_II * LCCa / (Km_pka_lcc + epsilon * LCCa)
  LCCa_DEPHOSPH = epsilon * k_pp2a_lcc * PP2A_lcc_tot * LCCa_p / (Km_pp2a_lcc + epsilon * LCCa_p)
  LCCb = LCC_tot - LCCb_p
  LCCb_PHOSPH = epsilon * k_pka_lcc * PKAC_II * LCCb / (Km_pka_lcc + epsilon * LCCb)
  LCCb_DEPHOSPH = epsilon * k_pp1_lcc * PP1_lcc_tot * LCCb_p / (Km_pp1_lcc + epsilon * LCCb_p)
  d(LCCa_p)/dtime = LCCa_PHOSPH - LCCa_DEPHOSPH
  d(LCCb_p)/dtime = LCCb_PHOSPH - LCCb_DEPHOSPH
  frac_LCCa_p = LCCa_p / LCC_tot
  frac_LCCa_po = 0.2041
  frac_LCCb_p = LCCb_p / LCC_tot
  frac_LCCb_po = 0.2336
Component Nernst_Potentials
  values: R = 8314 joules per kmole kelvin, Frdy = 96485 coulombs per mole, z_Na = 1, z_K = 1, z_Ca = 2
  FoRT = Frdy / R / Temp
  E_Na = 1 / (FoRT * z_Na) * ln(Na_ext / Na_i)
  E_K = 1 / (FoRT * z_K) * ln(K_ext / K_i)
  E_Ca = 1 / (FoRT * z_Ca) * ln(Ca_ext / Ca_i)
  E_Cl = -40
Component Fast_Na_Current
  values: m = 0.0014, h = 0.99, j = 0.99
  am = 0.32 * (V_m + 47.13) / (1 - exp((-0.1) * (V_m + 47.13)))
  bm = 0.08 * exp((-V_m) / 11)
  ah = {0 if V_m >= -40; otherwise 0.135 * exp((80 + V_m) / (-6.8))}
  aj = {0 if V_m >= -40; otherwise ((-127140) * exp(0.2444 * V_m) - 3.474e-05 * exp((-0.04391) * V_m)) * (V_m + 37.78) / (1 + exp(0.311 * (V_m + 79.23)))}
  bh = {1 / (0.13 * (1 + exp((-(V_m + 10.66)) / 11.1))) if V_m >= -40; otherwise 3.56 * exp(0.079 * V_m) + 310000 * exp(0.35 * V_m)}
  bj = {0.3 * exp((-2.575e-07) * V_m) / (1 + exp((-0.1) * (V_m + 32))) if V_m >= -40; otherwise 0.1212 * exp((-0.01052) * V_m) / (1 + exp((-0.1378) * (V_m + 40.14)))}
  d(m)/dtime = 1000 * (am * (1 - m) - bm * m)
  d(h)/dtime = 1000 * (ah * (1 - h) - bh * h)
  d(j)/dtime = 1000 * (aj * (1 - j) - bj * j)
  I_Na = G_Na * m^3 * h * j * (V_m - E_Na)
Component L_Type_Calcium_Current
  values: v = 0, w = 0, x = 0.13, y = 0.96, z = 0.92, alpha = 1e+06 ibar to I
  a_lcc = 400 * exp((V_m + 2) / 10)
  b_lcc = 50 * exp((-1) * (V_m + 2) / 13)
  f_lcc = f * (0.375 * frac_LCCa_p / frac_LCCa_po + 0.625)
  y_lcc_inf = 1 / (1 + exp((V_m + 55) / 7.5)) + 0.1 / (1 + exp((-V_m + 21) / 6))
  tau_y_lcc = 0.02 + 0.3 / (1 + exp((V_m + 30) / 9.5))
  gamma = gamma_o * Ca_i
  v_gamma = gamma * ((1 - v)^4 + 2 * v * (1 - v)^3 + 4 * v^2 * (1 - v)^2 + 8 * v^3 * (1 - v) + 16 * v^4 * (1 - f_lcc / g))
  v_omega = omega * ((1 - w)^4 + 0.5 * w * (1 - w)^3 + 0.25 * w^2 * (1 - w)^2 + 0.125 * w^3 * (1 - w) + 0.0625 * w^4)
  d(v)/dtime = a_lcc * (1 - v) - b_lcc * v
  d(w)/dtime = 2 * a_lcc * (1 - w) - b_lcc / 2 * w
  d(x)/dtime = f_lcc * (1 - x) - g * x
  d(y)/dtime = (y_lcc_inf - y) / tau_y_lcc
  d(z)/dtime = v_omega * (1 - z) - v_gamma * z
  i_bar_Ca = alpha * p_Ca * 4 * V_m * Frdy * FoRT * (0.001 * exp(2 * V_m * FoRT) - 0.341 * Ca_ext) / (exp(2 * V_m * FoRT) - 1)
  i_bar_K = alpha * p_K * V_m * Frdy * FoRT * (K_i * exp(V_m * FoRT) - K_ext) / (exp(V_m * FoRT) - 1)
  f_avail = 0.5 * (0.4 * frac_LCCb_p / frac_LCCb_po + 0.6)
  I_Ca = i_bar_Ca * N_lcc * f_avail * v^4 * x * y * z
  I_CaK = i_bar_K / (1 + I_Ca / I_Ca05) * N_lcc * f_avail * v^4 * x * y * z
  I_Ca_tot = I_Ca + I_CaK
Component Transient_Outward_K_Current
  values: r_to = 0.0014, s_to = 1, ss_to = 0.613
  r_toss = 1 / (1 + exp((V_m + 10.6) / (-11.42)))
  s_toss = 1 / (1 + exp((V_m + 43.5) / 6.8841))
  tau_r_to = 1 / (45.16 * exp(0.03577 * (V_m + 50)) + 98.9 * exp((-0.1) * (V_m + 38)))
  tau_s_to = 0.35 * exp((-1) * ((V_m + 70) / 15)^2) + 0.035
  tau_ss_to = 3.7 * exp((-1) * ((V_m + 70) / 30)^2) + 0.035
  d(r_to)/dtime = (r_toss - r_to) / tau_r_to
  d(s_to)/dtime = (s_toss - s_to) / tau_s_to
  d(ss_to)/dtime = (s_toss - ss_to) / tau_ss_to
  I_to = G_to * r_to * (0.886 * s_to + 0.114 * ss_to) * (V_m - E_K)
Component Steady_State_K_Current
  values: r_ss = 0.198, s_ss = 0.43
  r_ss_inf = 1 / (1 + exp((V_m + 11.5) / (-11.82)))
  tau_r_ss = 10 / (45.16 * exp(0.03577 * (V_m + 50)) + 98.9 * exp((-0.1) * (V_m + 38)))
  s_ss_inf = 1 / (1 + exp((V_m + 87.5) / 10.3))
  tau_s_ss = 2.1
  d(r_ss)/dtime = (r_ss_inf - r_ss) / tau_r_ss
  d(s_ss)/dtime = (s_ss_inf - s_ss) / tau_s_ss
  I_ss = G_ss * r_ss * s_ss * (V_m - E_K)
Component Time_Independent_K_Current
  a_Ki = 1.02 / (1 + exp(0.2385 * (V_m - E_K - 59.215)))
  b_Ki = (0.49124 * exp(0.08032 * (V_m + 5.476 - E_K)) + exp(0.06175 * (V_m - E_K - 594.31))) / (1 + exp((-0.5143) * (V_m - E_K + 4.753)))
  Ki_ss = a_Ki / (a_Ki + b_Ki)
  I_Ki = G_Ki_bar * sqrt(K_ext / 5.4) * Ki_ss * (V_m - E_K)
Component Plateau_K_Current
  Kp = 1 / (1 + exp((7.488 - V_m) / 5.98))
  I_Kp = G_Kp * Kp * (V_m - E_K)
Component Na_Ca_Exchanger_Current
  s4 = 1 * exp(eta * V_m * FoRT) * Na_i^3 * Ca_ext
  s5 = 1 * exp((eta - 1) * V_m * FoRT) * Na_ext^3 * Ca_i
  I_NCX = k_NaCa / ((Km_Na^3 + Na_ext^3) * (Km_Ca + Ca_ext) * (1 + k_sat * exp((eta - 1) * V_m * FoRT))) * (s4 - s5)
Component Na_K_Pump_Current
  sigma = (exp(Na_ext / 67.3) - 1) / 7
  f_NaK = 1 / (1 + 0.1245 * exp((-0.1) * V_m * FoRT) + 0.0365 * sigma * exp((-V_m) * FoRT))
  I_NaK = I_bar_NaK * f_NaK / (1 + (Km_Nai / Na_i)^1.5) * K_ext / (K_ext + Km_Ko)
Component Sarcolemmal_Ca_Pump_Current
  I_PCa = I_bar_PCa * Ca_i / (Km_PCa + Ca_i)
Component Ca_Background_Current
  I_CaB = G_CaB * (V_m - E_Ca)
Component Na_Background_Current
  I_NaB = G_NaB * (V_m - E_Na)
Component Total_Membrane_Currents
  I_Na_tot = I_Na + I_NaB + 3 * I_NCX + 3 * I_NaK
  I_K_tot = I_to + I_ss + I_Ki + I_Kp - 2 * I_NaK + I_CaK
  I_Ca_tot = I_Ca + I_CaB + I_PCa - 2 * I_NCX
Component Calcium_Induced_Calcium_Release
  t_rel_sub = trel + 0.002
  ryr_on = 1 - exp((-t_rel_sub) / tau_on)
  ryr_off = exp((-t_rel_sub) / tau_off)
  g_rel = G_max_rel / (1 * (1 + exp((I_Ca_tot + 5) / 0.9)))
  I_rel = g_rel * ryr_on * ryr_off * (Ca_jsr - Ca_i)
Component Other_SR_Fluxes_and_Concentrations
  values: Ca_nsr = 1.92 mM, Ca_jsr = 1.92 mM
  Km_up = Km_up0 * (1 + 2 * frac_PLB) / (1 + 2 * frac_PLB_o)
  I_up = I_up_bar * Ca_i^2 / (Km_up^2 + Ca_i^2)
  I_leak = I_up_bar * Ca_nsr / NSR_bar
  I_tr = (Ca_nsr - Ca_jsr) / tau_tr
  B_jsr = 1 / (1 + CSQN_bar * Km_CSQN / (Km_CSQN + Ca_jsr)^2)
  d(Ca_nsr)/dtime = I_up - I_leak - I_tr * V_jsr / V_nsr
  d(Ca_jsr)/dtime = B_jsr * (I_tr - I_rel)
  SR_content = 1000 * ((Ca_jsr + Ca_jsr / B_jsr) * V_jsr / V_myo + Ca_nsr * V_nsr / V_myo)
Component Cytoplasmic_Calcium_Buffering
  b_trpn = TRPN_bar * Km_TRPN / (Km_TRPN + Ca_i)^2
  b_cmdn = CMDN_bar * Km_CMDN / (Km_CMDN + Ca_i)^2
  b_indo = INDO_bar * Km_INDO / (Km_INDO + Ca_i)^2
  B_myo = 1 / (1 + b_cmdn + 2 * b_trpn + b_indo)
Component Ion_Concentrations_and_Membrane_Potential
  values: Na_i = 16 mM, K_i = 145 mM, Ca_i = 0.000158 mM, V_m = -85.66 mV, trel = 0.9 second, V_hold = -40 mV, V_test = -10 mV, R_clamp = 0.02 ms, lambda = -1000 nFC per sAcm2
  V_clamp = {V_test if time > 59.1 and time < 59.5; otherwise V_hold}
  I_app = {0 if protocol = 0; I_pace if protocol = 1; otherwise (V_clamp - V_m) / R_clamp}
  d(Na_i)/dtime = lambda * I_Na_tot * A_Cap / (V_myo * z_Na * Frdy)
  d(K_i)/dtime = lambda * I_K_tot * A_Cap / (V_myo * z_K * Frdy)
  d(Ca_i)/dtime = B_myo * (lambda * I_Ca_tot * A_Cap / (V_myo * z_Ca * Frdy) - (I_up - I_leak) * V_nsr / V_myo + I_rel * V_jsr / V_myo)
  d(V_m)/dtime = (-1000) * (I_Ca_tot + I_K_tot + I_Na_tot - I_app)
  d(trel)/dtime = {1 - 10000 * trel if (-1000) * (I_Ca_tot + I_K_tot + I_Na_tot - I_app) > 30000; otherwise 1}
  I_pace = {10 if sin(2 * pi * time) > 0.9999; otherwise 0}

This is Modelling Beta-adrenergic Control of Cardiac Myocyte Contractility in Silico (CellML model, repository ModelEngineering/ExplorerSB).

Publication: PMID 12972422

This CellML version of the Saucerman and McCulloch 2003 model is a translation of Jeff Saucerman's original MATLAB code, where all figures of the original paper are reproduced. In this CellML version, units are consistent.
ABSTRACT: The beta-adrenergic signaling pathway regulates cardiac myocyte contractility through a combination of feedforward and feedback mechanisms. We used systems analysis to investigate how the components and topology of this signaling network permit neurohormonal control of excitation-contraction coupling in the rat ventricular myocyte. A kinetic model integrating beta-adrenergic signaling with excitation-contraction coupling was formulated, and each subsystem was validated with independent biochemical and physiological measurements. Model analysis was used to investigate quantitatively the effects of specific molecular perturbations. 3-Fold overexpression of adenylyl cyclase in the model allowed an 85% higher rate of cyclic AMP synthesis than an equivalent overexpression of beta 1-adrenergic receptor, and manipulating the affinity of Gs alpha for adenylyl cyclase was a more potent regulator of cyclic AMP production. The model predicted that less than 40% of adenylyl cyclase molecules may be stimulated under maximal receptor activation, and an experimental protocol is suggested for validating this prediction. The model also predicted that the endogenous heat-stable protein kinase inhibitor may enhance basal cyclic AMP buffering by 68% and increasing the apparent Hill coefficient of protein kinase A activation from 1.0 to 2.0. Finally, phosphorylation of the L-type calcium channel and phospholamban were found sufficient to predict the dominant changes in myocyte contractility, including a 2.6x increase in systolic calcium (inotropy) and a 28% decrease in calcium half-relaxation time (lusitropy). By performing systems analysis, the consequences of molecular perturbations in the beta-adrenergic signaling network may be understood within the context of integrative cellular physiology.
The original paper reference is cited below:
Modeling beta-adrenergic control of cardiac myocyte contractility in silico , Jeffrey J. Saucerman, Laurence L. Brunton, Anushka P. Michailova, and Andrew D. McCulloch, 2003, Journal of Biological Chemistry, 48, 47997-48003. PubMed ID: 12972422